MNXR185463: reaction in the MetaNetX namespace

Reaction: H(+) + Ecdysteroids + phosphate = Ecdysteroids-22P + H2O
Mass and charge balanced.

The same reaction in each source database:
- ModelSEED rxn43972: H2O + Ecdysteroids-22P = Phosphate + Ecdysteroids
